Reaction: ATP + Selenate <-> Diphosphate + Adenosine-5'-phosphoselenate (SABIO-RK)
Pathways: Selenocompound metabolism; Sulfur metabolism
KEGG Reaction: R04929
MetaNetX Reaction: MNXR104310
MetaCyc Reaction: RXN-12720

Homo sapiens: sulfate adenylyltransferase (EC 2.7.7.4), PAPSS1 (O43252). Source: Human 3`-phosphoadenosine 5`-phosphosulfate synthetase (isoform 1, brain): kinetic properties of the adenosine triphosphate sulfurylase and adenosine 5`-phosphosulfate kinase domains (PMID 15065880).
  Selenate + ATP => Diphosphate + Adenosine-5'-phosphoselenate; tissue brain; rate law Michaelis-Menten; recombinant; pH 8, 30 °C; Vmax 1.667e-05 mol s^-1 g^-1, concentration(Selenate) 0 to 0.005 M, Km(Selenate) 0.00035 M, concentration(ATP) 0.0025 M
  ATP + Selenate => Adenosine-5'-phosphoselenate + Diphosphate; tissue brain; rate law Michaelis-Menten; recombinant; pH 8, 30 °C; concentration(Selenate) 0.005 M, Vmax 1.667e-05 mol s^-1 g^-1, Km(ATP) 7e-05 M, concentration(ATP) 0 to 0.005 M
  ATP + Selenate => Diphosphate + Adenosine-5'-phosphoselenate; tissue brain; rate law Michaelis-Menten; recombinant; pH 8, 30 °C; concentration(Selenate) 0 to 0.005 M, Vmax 1.55e-05 mol s^-1 g^-1, Km(Selenate) 0.00052 M, concentration(ATP) 0.0025 M
  Selenate + ATP => Adenosine-5'-phosphoselenate + Diphosphate; tissue brain; rate law Michaelis-Menten; recombinant; pH 8, 30 °C; Km(ATP) 0.00016 M, Vmax 1.55e-05 mol s^-1 g^-1, concentration(ATP) 0 to 0.005 M, concentration(Selenate) 0.005 M
Spinacia oleracea: sulfate adenylyltransferase (EC 2.7.7.4). Source: ATP sulfurylase from higher plants: kinetic and structural characterization of the chloroplast and cytosol enzymes from spinach leaf (PMID 8274013).
  Selenate + ATP => Adenosine-5'-phosphoselenate + Diphosphate; tissue leaf; cofactor Mg2+